Stoml2 (MGI:MGI:1913842)
GO-CAM causal activity model. Organism: Mus musculus.

Other statements:
- Stoml2 (located in mitochondrial inner membrane) [PMID 12865426]
- Stoml2 (located in mitochondrion (part of brain)) [PMID 14651853]
- Stoml2 (located in mitochondrion (part of heart)) [PMID 14651853]
- Stoml2 (located in mitochondrion (part of liver)) [PMID 14651853]
- Stoml2 (located in mitochondrion (part of metanephros)) [PMID 14651853]
- Stoml2 (located in mitochondrion) [PMID 18614015]